PKH2 (SGD:S000005460)
GO-CAM causal activity model. Organism: Saccharomyces cerevisiae S288C.

Annotated activities:
- PKH2 acts in late endosome to vacuole transport via multivesicular body sorting pathway [mutant phenotype: PMID 22918958]
- PKH2 acts occurs in eisosome [direct assay: PMID 37387118]
- PKH2 acts in regulation of nuclear-transcribed mRNA poly(A) tail shortening [genetic interaction: PMID 21163942]
- PKH2 acts in positive regulation of cytoplasmic mRNA processing body assembly [genetic interaction: PMID 21163942]
- PKH2 acts in cell integrity MAPK cascade [genetic interaction: PMID 10567559]
- PKH2 has protein kinase activity; input PKC1 [direct assay: PMID 10567559]
- PKH2 has protein kinase activity [high throughput direct assay: PMID 16319894]
- PKH2 has protein serine/threonine kinase activity; input VPS27 [direct assay: PMID 22918958]
Other statements:
- PKH2 (located in cell cortex) [direct assay: PMID 12221112]
- PKH2 (located in nucleus) [direct assay: PMID 12221112]